A lipid-related gene of Caenorhabditis elegans (LIPID MAPS Proteome Database).

GO function: transferase activity (IEA)
GO process: GPI anchor biosynthetic process (IEA)
GO component: endoplasmic reticulum membrane (IEA)
Domains: Alkaline phosphatase-like, alpha/beta/alpha; Alkaline-phosphatase-like, core domain; GPI ethanolamine phosphate transferase 1; GPI ethanolamine phosphate transferase 1, C-terminal; Type I phosphodiesterase/nucleotide pyrophosphatase/phosphate transferase

Together, these records describe CELE_Y54E10BR.1, Protein Y54E10BR.1 (Caenorhabditis elegans).